Events in order:
1. Molecular initiating event: Alkylation, Protein [molecular level]
2. Key event: Increase, Mitochondrial dysfunction [cellular level]
3. Key event: Mitochondrial ATP production, decreased [cellular level]
4. Key event: Increase, Cytotoxicity (renal tubular cell) [cellular level]
5. Adverse outcome: Occurrence, Kidney toxicity [organ level]

Causal links:
- Alkylation, Protein -> Increase, Mitochondrial dysfunction (adjacent, quantitative understanding low)
- Increase, Mitochondrial dysfunction -> Mitochondrial ATP production, decreased (adjacent, evidence high, quantitative understanding low)
- Mitochondrial ATP production, decreased -> Increase, Cytotoxicity (renal tubular cell) (adjacent, evidence high, quantitative understanding low)
- Increase, Cytotoxicity (renal tubular cell) -> Occurrence, Kidney toxicity (adjacent, evidence high, quantitative understanding moderate)

Taxa (evidence): Human, rat, mouse (high)
Life stages: All life stages
Sex: Unspecific (high)

Name: Renal protein alkylation leading to kidney toxicity
Adverse outcome pathway 258, AOP-Wiki
OECD status: Under Development

Abstract:
It is well established that bioactivation of xenobiotics to reactive intermediates that covalently bind to proteins presents a major mechanism by which xenobiotics may cause proximal tubule injury. Examples for compounds that form covalent protein adducts in proximal tubule cells include haloalkenes (e.g. trichloroethylene, tetrachloroethylene, hexachloro-1,3-butadiene, chloroform), quinones (derived from e.g. hydroquinone, bromobenzene, 4-aminophenol), cephalosporins, and N-(3,5-dichlorophenyl)succinimide [1-6]. Covalent interaction of a chemical or a metabolite with cellular proteins represents the molecular initiating event (MIE) that triggers perturbation of cellular functions, of which mitochondrial dysfunction (KE1) leading to ATP depletion (KE2) appears to be most critical for proximal tubule cell death (KE3) by apoptosis and/or necrosis [5, 7-10]. Tubular obstruction and inflammatory responses to proximal tubule injury including activation of complement may cause secondary toxicity and thus amplify kidney injury, resulting in a progressive decline in kidney function (evidenced by e.g. rise in serum creatinine and blood urea nitrogen) (AO).

Evidence for chemical initiation (Alkylation, Protein):
Two prototypical chemicals acting via protein alkylation are Allyl Alcohol [12][13][6][14][15]
and Carbon Tetrachloride (CCl4)[11][16] [17] [18]
[19][20][21][22] . [23]
[24] .[25]
[26]
Covalent protein alkylation is a feature of many cytotoxic drugs but the overall extent of binding does not adequately distinguish toxic from non-toxic binding. [27] Interestingly, some chemicals significantly alkylate proteins without causing toxicity, which suggests that only alkylation of a specific protein subset critical subset contributes to injury. Indeed, Codreanu presented an inventory of proteins affected by electrophile-mediated alkylation in intact cells and suggested that non-toxic covalent binding largely affects cytoskeletal protein components, whereas toxic covalent binding induces lethal injury by targeting factors involved in protein synthesis and catabolism and possibly mitochondrial electron transport. [3]
In vitro covalent binding studies to macromolecules have been used to elucidate the biochemical mechanisms of chemical-induced toxicity. Experimental work with kidney epithelial cells by Chen et al suggested that following alkylation of cellular macromolecules as initial cytotoxic event both sulfhydryl depletion and lipid peroxidation are components of the cytotoxic mechanism [28] Dennehy et al have analyzed the protein targets in nuclear and cytoplasmic proteomes from human embryonic kidney cells (HEK293) treated in vitro with two biotin-tagged, thiol-reactive electrophiles and mapped the adducts. Certain protein families appeared particularly susceptible to alkylation. [29] Shin et al have identified protein targets of two biotin-tagged model electrophiles in human liver microsomes through LC-MS-MS and showed that different target selectivities of the two electrophile probes correlated with different biological outcomes and that alkylation reactions of specific targets could be quantified. [30]

Weight of evidence:
Concordance of dose-response relationships
This is still a qualitiative description of the pathway. There is at present no quantitative information on dose-response relationships. Experiments are underway to provide quantitative understanding of dose-response relationships and response-response relationships between upstream and downstream KEs.
Temporal concordance among the key events and adverse outcome
The individual KEs are shown to occur prior to or concomitant with the onset of nephrotoxicity.
Strength, consistency, and specificity of association of adverse outcome and initiating event
The scientific evidence on the association between protein alkylation by reactive intermediates and kidney toxicity (AO) is strong and consistent. The MIE is not specific for kidney toxicity and is well established to lead to damage to other organs, whereby the site of toxicity is largely determined by the toxicokinetics of the parent compound or active metabolite.
Biological plausibility, coherence, and consistency of the experimental evidence
The described AOP is biologically plausible, coherent and well supported by experimental data.
Alternative mechanism(s) that logically present themselves and the extent to which they may distract from the postulated AOP
There are no alternative mechanism(s) that logically present themselves, although a contribution of other mechanisms such as generation of oxidative stress to the overall AO is possible.
Uncertainties, inconsistencies and data gaps
This AOP is plausible and consistent with general biological knowledge. However, there is currently little understanding as to which target proteins are critical to toxicity mediated by alkalation damage. Quantitative information on dose response-relationships as well as response-response relationships for upstream and downstream KEs is needed to support its applicability for the development of alternative in vitro tests for nephrotoxicity testing.

Quantitative considerations:
Quantitative data on KERs between upstream and downstream KE are still lacking.

Potential applications:
The described AOP is intended to provide a mechanistic framework for the development of in vitro bioactivity assays capable of predicting quantitative points of departure for safety assessment with regard to nephrotoxicity. Such assays may form part of an integrated testing strategy to reduce the need for repeated dose toxicity studies (e.g. OECD Guideline 407; OECD Guideline 407).

References:
1. Birner, G., et al., Metabolism of tetrachloroethene in rats: identification of N epsilon-(dichloroacetyl)-L-lysine and N epsilon-(trichloroacetyl)-L-lysine as protein adducts. Chem Res Toxicol, 1994. 7(6): p. 724-32.
2. Pahler, A., et al., Generation of antibodies to Di- and trichloroacetylated proteins and immunochemical detection of protein adducts in rats treated with perchloroethene. Chem Res Toxicol, 1998. 11(9): p. 995-1004.
3. Kleiner, H.E., et al., Immunochemical detection of quinol--thioether-derived protein adducts. Chem Res Toxicol, 1998. 11(11): p. 1283-90.
4. Lau, S.S., Quinone-thioether-mediated nephrotoxicity. Drug Metab Rev, 1995. 27(1-2): p. 125-41.
5. Tune, B.M., Nephrotoxicity of beta-lactam antibiotics: mechanisms and strategies for prevention. Pediatr Nephrol, 1997. 11(6): p. 768-72.
6. Griffin, R.J. and P.J. Harvison, In vivo metabolism and disposition of the nephrotoxicant N-(3, 5-dichlorophenyl)succinimide in Fischer 344 rats. Drug Metab Dispos, 1998. 26(9): p. 907-13.
7. Groves, C.E., et al., Pentachlorobutadienyl-L-cysteine (PCBC) toxicity: the importance of mitochondrial dysfunction. J Biochem Toxicol, 1991. 6(4): p. 253-60.
8. Chen, Y., et al., Role of mitochondrial dysfunction in S-(1,2-dichlorovinyl)-l-cysteine-induced apoptosis. Toxicol Appl Pharmacol, 2001. 170(3): p. 172-80.
9. Hill, B.A., T.J. Monks, and S.S. Lau, The effects of 2,3,5-(triglutathion-S-yl)hydroquinone on renal mitochondrial respiratory function in vivo and in vitro: possible role in cytotoxicity. Toxicol Appl Pharmacol, 1992. 117(2): p. 165-71.
10. Aleo, M.D., et al., Toxicity of N-(3,5-dichlorophenyl)succinimide and metabolites to rat renal proximal tubules and mitochondria. Chem Biol Interact, 1991. 78(1): p. 109-21.